Diclofenac (part 1 of 3)
Homo sapiens, Comparative Toxicogenomics Database, MeSH D004008

Diclofenac affects the expression of mRNA:
- ABCC4, ABL2, ACIN1, ACTA1, ACVR1, ACVR1B, ACVR2B, ADCY6, ADCY9, AGGF1, AGO2, AGO3, AGO4, AIFM1, AKT1, AKT2, ALAS2, APAF1, AQR, ARAF, ARHGAP26, ARHGEF2, ARHGEF3, ARHGEF7, ARNT, ASAP1, ASH2L, ASL, ATF2, ATF4, AZIN1, BACH1, BARD1, BCL2L1, BCL2L11, BID, BMP4, BRAF, BRIP1, CALM1, CAPN10, CASP10, CASP2, CASP6, CASP8, CBL, CBR1, CBS, CCN1, CCND3, CCNE1, CCNE2, CCNF, CCNH, CDC6, CDC7, CDH1, CDK2, CDK5, CDK6, CDK7, CDKN1B, CDT1, CEBPB, CFLAR, CHDH, CHEK1, CHKA, CHKB, CMPK2, CPSF6, CREB3L4, CSNK2A1, CSNK2A2, CSTF2, CSTF3, CTBP2, CTH, CTNNB1, CTPS1, CTPS2, CUL3, CXCL8, CYCS, DBT, DCTPP1, DDR1, DDX5, DFFA, DHFR, DKK1, DNAJA1, DNAJA2, DNAJA3, DNAJB1, DNAJB14, DNAJB4, DNAJB6, DNAJB9, DNAJC10, DNAJC11, DNAJC15, DNAJC18, DNAJC21, DNAJC5, DNAJC6, DNAJC7, DNAJC8, DNAJC9, DPYSL2, DTYMK, DUSP1, DUT, E2F1, E2F2, E2F5, EIF1, EIF1AX, EIF2A, EIF2AK1, EIF2AK3, EIF2AK4, EIF2B1, EIF2S1, EIF2S2, EIF3A, EIF3B, EIF3C, EIF4A1, EIF4A2, EIF4EBP1, EIF4G1, EIF4G3, EIF5, ELF2, ELF3, ELOVL2, ENDOG, ENPP1, ENTPD4, ENTPD5, ENTPD7, EPN2, EPN3, EPO, ERN1, FANCB, FANCC, FANCF, FANCG (PMID 24752500)
- FANCL, FANCM, FAS, FER, FGFR1, FNBP1, FOS, FOXA1, FOXO1, FOXO3, FRS2, FTCD, FZD3, FZD4, FZD5, FZD6, FZD7, GAB1, GAB2, GADD45A, GARS1, GART, GATA4, GCLC, GCLM, GIT2, GLDC, GLYCTK, GNA13, GNAQ, GNAS, GNB5, GNG4, GOT1, GPLD1, GPX2, GRB10, GSK3B, GSTT1, GTF2H4, GTF2H5, HAT1, HBEGF, HERPUD1, HMGB1, HNF1A, HNRNPD, HRAS, ICAM1, IGF1R, IGFBP1, IGFBP3, IKBKG, IL1R1, INSR, IRS1, ITGA2, ITGB1, JUN, KAT6B, KRAS, MAGI1, MAOA, MAOB, MAP2K3, MAP2K5, MAP2K6, MAP3K7, MAP4K4, MAPK13, MAPK14, MAPK8, MCM7, MED10, MED13, MED13L, MED14, MED17, MED30, MED31, MED6, MEF2A, MKNK2, MRAS, MTHFD2, MXD1, MYC, NAPEPLD, NCOA3, NQO1, NR0B2, NR2F1, NR2F2, NR2F6, NR3C1, NR6A1, NRAS, PAK2, PARP1, PCK1, PDPK1, PIK3C2A, PIK3CA, PIK3CD, PIK3R1, PIK3R2, PIK3R3, PLA2G12A, PLCG1, POLE3, POLE4, POLG, POLH, POLQ, POLR2F, POLR3A, POLR3D, POU2F1, PPARG, PPARGC1A, PPP1CB, PPP1R14B, PPP1R15A, PPP1R7, PPP2R1B, PPP2R2A, PPP2R2C, PPP2R5A, PPP2R5C, PRKACB, PRKCA, PRKCI, PRKD3, PSAT1, PSMF1, PTEN, PTK2, RACK1, RAD50, RAD51, RASA1, RB1, RELA, REV3L, RHOB, RHOQ, RHOT2, ROCK1, ROCK2, RPA1 (PMID 24752500)
- RPA2, RPS6KA1, RRAS2, SARS1, SAT1, SAT2, SERPINE1, SH3GLB1, SHMT1, SIN3A, SLC19A1, SMAD4, SOCS6, SOCS7, SOD2, SOS1, SOS2, SRC, STAT1, STAT3, STAT5B, STAT6, STMN1, SUV39H1, TAF3, TAF9B, TANK, TASOR, TCF3, TCF7L2, TDRD7, TFDP1, TJP1, TK1, TK2, TNFRSF10B, TNFRSF1A, TP53, TSC1, TUBA1A, TUBA1C, TUBA3C, TUBB3, TUBB4B, TXNRD1, UCK2, UNG, VCL, VEGFA, XIAP, YWHAB, YWHAQ (PMID 24752500)
- HLA-DRB1, MR1 (PMID 25811541)
- NR1I3, UGT1A10 (PMID 19022234)

Diclofenac results in increased expression of mRNA:
- ABCB1B, ABCC2, ADK, ALB, CCND1, CDKN1A, CEBPB, CPT1A, CYP3A4, GADD45A, JUND, MYC, NR1I2, SOD2, TGFA, TNF, TXN (PMID 19022234)
- BMP6, EREG, IL1A, IL24, MET, PID1, SLC7A11, SLPI (PMID 32816093)
- BAX, BCL2, CASP9, GPX1, SOD1, TLR2, TP53 (PMID 29027214)
- CCN1, LXN, OLFML2B, SLC7A8, STS, TXNIP (PMID 19192274)
- CXCL8, ITM2A, P4HA2, PSG5, SFN (PMID 17379860)
- AGER, NLRP3, S100A8, S100A9 (PMID 28138970)
- ATF4, DDIT3, SRXN1 (PMID 24752500)
- HAVCR1, IL6, STAT3 (PMID 23506792)
- CYP1A1, CYP1A2 (PMID 21784029)
- HMOX1, UGT1A1 (PMID 18227147)
- PDCD4, TPD52 (PMID 21873647)
- EGR1 (PMID 15509713)
- FOS (PMID 12730611)
- HPGD (PMID 19501039)
- HSPA5 (PMID 27313093)
- IL1B (PMID 24747151)
- IL1RN (PMID 9491209)
- PTGS2 (PMID 10594327)
- TMPRSS2 (PMID 32808185)

Diclofenac results in decreased expression of mRNA:
- ACKR3, ASNS, BCL2A1, CXCL8, CXCR4, GBP1, HERC5, HERC6, IFI27, IFI35, IFI44, IFI44L, IFI6, IFIH1, IFIT1, IFIT3, IL23A, IL6, IRF7, ISG15, ISG20, LY6E, MET, MMP12, MX1, OAS1, PTGS2, RGS4, RIGI, RNF19B, RSAD2, SLC7A11, STAT1, STAT4, TLR2 (PMID 19192274)
- NFKB1, NOS2, OCLN (PMID 29027214)
- ABCB4, FABP1 (PMID 19022234)
- PDCD4, TNFAIP3 (PMID 21873647)
- ACE2 (PMID 32808185)
- TGFB2 (PMID 17379860)

Diclofenac results in decreased activity of protein:
- GSTA1, GSTA3, GSTA4, GSTM1, GSTM2 (PMID 27183920)
- SLC22A1, SLC22A11, SLC22A6, SLC22A7, SLC22A9 (PMID 12388633)
- ABCC3, SLC10A1, SLCO1B1 (PMID 39023798)
- UGT1A1, UGT1A3, UGT2B15 (PMID 15334623)
- CYP2C9, CYP3A4 (PMID 15135088)
- ABCB11 (PMID 24014644)
- ABCB4 (PMID 28437613)
- ABCC2 (PMID 22646477)
- PTGR1 (PMID 25619643)
- PTGS1 (PMID 16141368)
- PTGS2 (PMID 17164136)
- SCN5A (PMID 33617802)

Diclofenac results in increased activity of protein:
- BAK1, BAX, BID (PMID 18191430)
- CASP8, CASP9 (PMID 27313093)
- CASP3 (PMID 24770551)
- CYP2C9 (PMID 15802386)
- EIF2AK3 (PMID 24752500)
- HPGD (PMID 19501039)
- HSF1 (PMID 34170685)
- NQO1 (PMID 8572925)
- NR1I2 (PMID 28728110)
- PPARG (PMID 12065695)

Diclofenac results in decreased expression of protein:
- CXCL8, IL6 (PMID 19192274)
- EPAS1, HIF1A (PMID 12912967)
- VIM, ZEB1 (PMID 19628293)
- CCND1 (PMID 15188006)
- PTGS1 (PMID 32220568)
- SELL (PMID 12147693)

Diclofenac results in increased expression of protein:
- CYP1A1, CYP1A2 (PMID 21784029)
- H2AX, TP53 (PMID 32087850)
- CDH1 (PMID 19628293)
- DDIT3 (PMID 24752500)
- GDF15 (PMID 15555568)
- IL6 (PMID 23506792)

Diclofenac affects the activity of protein:
- GSTM4, GSTP1, GSTT1 (PMID 27183920)
- AR, ESR1 (PMID 29777833)
- CYP4A11 (PMID 37499995)

Diclofenac metabolite results in decreased activity of protein:
- CYP1A2, CYP2E1, CYP3A4 (PMID 28960974)

Diclofenac results in increased phosphorylation of protein:
- EIF2AK3, MAPK1, MAPK3 (PMID 26609140)

Diclofenac results in increased secretion of protein:
- GOT1, GPT (PMID 36442613)
- IL1RN (PMID 9491209)

Diclofenac analog results in increased expression of mRNA:
- CCL2, CXCL8 (PMID 24104198)

Diclofenac analog results in increased secretion of protein:
- CCL2, CXCL8 (PMID 24104198)

Diclofenac affects the expression of protein:
- HMOX1 (PMID 19952508)
- PCNA (PMID 23506792)

Diclofenac analog results in increased phosphorylation of protein:
- MAPK1, MAPK3 (PMID 24104198)

Diclofenac binds to protein:
- ALB (PMID 9353694)

Diclofenac results in decreased secretion of protein:
- ALB (PMID 36442613)

Diclofenac affects the localization of protein:
- BAX (PMID 18191430)

Diclofenac results in increased expression of mRNA alternative form:
- BCL2L1 (PMID 14609740)

Diclofenac results in increased expression of:
- MIR122 (PMID 25527335)

Diclofenac results in increased stability of protein:
- NFE2L2 (PMID 24752500)

Diclofenac analog results in decreased activity of protein:
- PTGS1 (PMID 16141368)

Interactions in context:
- Diclofenac inhibits the reaction [ABCB11 protein results in increased transport of Taurocholic Acid] (PMID 24014644)
- 1,2-bis(2-aminophenoxy)ethane-N,N,N',N'-tetraacetic acid inhibits the reaction [Diclofenac results in increased activity of BID protein] (PMID 18191430)
- [Diclofenac co-treated with Hyaluronic Acid] results in increased activity of CASP10 protein (PMID 20237495)
- Diclofenac inhibits the reaction [Thapsigargin results in increased activity of CASP2 protein] (PMID 16388830)
- Diclofenac inhibits the reaction [Tunicamycin results in increased activity of CASP2 protein] (PMID 16388830)
- 1,2-bis(2-aminophenoxy)ethane N,N,N',N'-tetraacetic acid acetoxymethyl ester inhibits the reaction [Diclofenac results in increased activity of CASP3 protein] (PMID 26609140)
- 1,2-bis(2-aminophenoxy)ethane N,N,N',N'-tetraacetic acid acetoxymethyl ester inhibits the reaction [IFNG protein promotes the reaction [Diclofenac results in increased activity of CASP3 protein]] (PMID 26609140)
- 1,2-bis(2-aminophenoxy)ethane N,N,N',N'-tetraacetic acid acetoxymethyl ester inhibits the reaction [[TNF protein co-treated with IFNG protein] promotes the reaction [Diclofenac results in increased activity of CASP3 protein]] (PMID 26609140)
- 1,2-bis(2-aminophenoxy)ethane N,N,N',N'-tetraacetic acid acetoxymethyl ester inhibits the reaction [TNF protein promotes the reaction [Diclofenac results in increased activity of CASP3 protein]] (PMID 26609140)
- 2-aminoethoxydiphenyl borate inhibits the reaction [[TNF protein co-treated with IFNG protein] promotes the reaction [Diclofenac results in increased activity of CASP3 protein]] (PMID 26609140)
- 2-aminoethoxydiphenyl borate inhibits the reaction [TNF protein promotes the reaction [Diclofenac results in increased activity of CASP3 protein]] (PMID 26609140)
- Diclofenac inhibits the reaction [Thapsigargin results in increased activity of CASP3 protein] (PMID 16388830)
- Diclofenac inhibits the reaction [Tunicamycin results in increased activity of CASP3 protein] (PMID 16388830)
- IFNG protein promotes the reaction [Diclofenac results in increased activity of CASP3 protein] (PMID 26609140)
- [TNF protein co-treated with IFNG protein] promotes the reaction [Diclofenac results in increased activity of CASP3 protein] (PMID 26609140)
- TNF protein promotes the reaction [Diclofenac results in increased activity of CASP3 protein] (PMID 26609140, 27313093)
- Acetylcysteine inhibits the reaction [Diclofenac results in increased activity of CASP8 protein] (PMID 27313093)
- Acetylcysteine inhibits the reaction [[TNF protein co-treated with Diclofenac] results in increased activity of CASP8 protein] (PMID 27313093)
- benzyloxycarbonyl-leucyl-glutamyl-histidyl-aspartic acid fluoromethyl ketone inhibits the reaction [Diclofenac results in increased activity of CASP8 protein] (PMID 27313093)
- benzyloxycarbonyl-leucyl-glutamyl-histidyl-aspartic acid fluoromethyl ketone inhibits the reaction [[TNF protein co-treated with Diclofenac] results in increased activity of CASP8 protein] (PMID 27313093)
- [Diclofenac co-treated with Hyaluronic Acid] results in increased activity of CASP8 protein (PMID 20237495)
- [TNF protein co-treated with Diclofenac] results in increased activity of CASP8 protein (PMID 27313093)
- Acetylcysteine inhibits the reaction [Diclofenac results in increased activity of CASP9 protein] (PMID 27313093)
- Acetylcysteine inhibits the reaction [[TNF protein co-treated with Diclofenac] results in increased activity of CASP9 protein] (PMID 27313093)
- benzyloxycarbonyl-leucyl-glutamyl-histidyl-aspartic acid fluoromethyl ketone inhibits the reaction [Diclofenac results in increased activity of CASP9 protein] (PMID 27313093)
- benzyloxycarbonyl-leucyl-glutamyl-histidyl-aspartic acid fluoromethyl ketone inhibits the reaction [[TNF protein co-treated with Diclofenac] results in increased activity of CASP9 protein] (PMID 27313093)
- Diclofenac inhibits the reaction [Thapsigargin results in increased activity of CASP9 protein] (PMID 16388830)
- Diclofenac inhibits the reaction [Tunicamycin results in increased activity of CASP9 protein] (PMID 16388830)
- [TNF protein co-treated with Diclofenac] results in increased activity of CASP9 protein (PMID 27313093)
- SB 203580 inhibits the reaction [Diclofenac analog results in increased expression of CCL2 mRNA] (PMID 24104198)
- U 0126 inhibits the reaction [Diclofenac analog results in increased expression of CCL2 mRNA] (PMID 24104198)
- Diclofenac inhibits the reaction [TNF protein results in increased expression of CCND1 protein] (PMID 15489888)
- [Diclofenac co-treated with Hyaluronic Acid] results in decreased expression of CFLAR protein (PMID 20237495)
- Diclofenac inhibits the reaction [TNF protein results in increased activity of CHUK protein] (PMID 15489888)
- Diclofenac inhibits the reaction [TNF protein results in increased expression of CRP mRNA] (PMID 27313093)
- Diclofenac inhibits the reaction [TNF protein results in increased secretion of CRP protein] (PMID 27313093)
- Diclofenac inhibits the reaction [TNF protein results in increased expression of CXCL8 mRNA] (PMID 27313093)
- Diclofenac inhibits the reaction [TNF protein results in increased secretion of CXCL8 protein] (PMID 27313093)
- Diclofenac promotes the reaction [Mustard Gas results in increased secretion of CXCL8 protein] (PMID 31048000)
- pyrazolanthrone inhibits the reaction [Diclofenac analog results in increased expression of CXCL8 mRNA] (PMID 24104198)
- SB 203580 inhibits the reaction [Diclofenac analog results in increased expression of CXCL8 mRNA] (PMID 24104198)
- [CYP1A2 protein co-treated with CYP2C9 protein co-treated with CYP3A4 protein co-treated with CYP2D6 protein co-treated with CYP2C19 protein] affects the susceptibility to Diclofenac (PMID 23397584)
- [CYP2C19 protein co-treated with CYP2C9 protein] results in increased hydroxylation of Diclofenac (PMID 15486075)
- CYP2C19 protein results in increased hydroxylation of Diclofenac (PMID 18511451)
- CYP2C19 protein results in increased susceptibility to Diclofenac (PMID 28762043)
- 1-aminobenzotriazole inhibits the reaction [CYP2C9 protein results in increased hydroxylation of Diclofenac] (PMID 15618748)
- 4-methylimidazole inhibits the reaction [CYP2C9 protein affects the metabolism of Diclofenac] (PMID 16081671)
- [5-bromotryptamine analog results in decreased activity of CYP2C9 protein] which results in decreased metabolism of Diclofenac (PMID 26599973)
- [5-chlorotryptamine analog results in decreased activity of CYP2C9 protein] which results in decreased metabolism of Diclofenac (PMID 26599973)
- [5-fluoro-alpha-methyltryptamine results in decreased activity of CYP2C9 protein] which results in decreased metabolism of Diclofenac (PMID 26599973)
- [5-fluorotryptamine analog results in decreased activity of CYP2C9 protein] which results in decreased metabolism of Diclofenac (PMID 26599973)
- [5-methyltryptamine analog results in decreased activity of CYP2C9 protein] which results in decreased metabolism of Diclofenac (PMID 26599973)
- [7-methyltryptamine analog results in decreased activity of CYP2C9 protein] which results in decreased metabolism of Diclofenac (PMID 26599973)
- Amiodarone inhibits the reaction [CYP2C9 protein affects the metabolism of Diclofenac] (PMID 16081671)
- Benzbromarone inhibits the reaction [CYP2C9 protein affects the metabolism of Diclofenac] (PMID 16081671)
- Clotrimazole inhibits the reaction [CYP2C9 protein affects the metabolism of Diclofenac] (PMID 16081671)
- Cyclohexenes analog inhibits the reaction [CYP2C9 protein results in increased metabolism of Diclofenac] (PMID 20452209)
- CYP2C9 gene mutant form inhibits the reaction [CYP2C9 protein results in increased hydroxylation of Diclofenac] (PMID 25994031, 25994031)
- CYP2C9 gene polymorphism affects the hydrolysis of Diclofenac (PMID 9698079)
- CYP2C9 gene polymorphism results in decreased hydroxylation of Diclofenac (PMID 11455026)
- CYP2C9 mRNA results in increased metabolism of Diclofenac (PMID 29555536)
- [CYP2C9 mRNA results in increased metabolism of Diclofenac] which results in increased chemical synthesis of 4'-hydroxydiclofenac (PMID 29555536)
- CYP2C9 protein affects the metabolism of Diclofenac (PMID 15801540, 16081671)
- CYP2C9 protein binds to Diclofenac (PMID 15039296)
- [CYP2C9 protein co-treated with GSTP1 protein co-treated with Glutathione] results in increased hydroxylation of Diclofenac (PMID 24246759)
- [[CYP2C9 protein co-treated with GSTP1 protein co-treated with Glutathione] results in increased hydroxylation of Diclofenac] which results in increased abundance of 4'-hydroxydiclofenac (PMID 24246759)
- [CYP2C9 protein co-treated with GSTP1 protein co-treated with Glutathione] results in increased metabolism of Diclofenac (PMID 24246759)
- CYP2C9 protein results in increased hydrolysis of Diclofenac (PMID 9698079)
- CYP2C9 protein results in increased hydroxylation of and results in increased susceptibility to Diclofenac (PMID 28762043)
- CYP2C9 protein results in increased hydroxylation of Diclofenac (PMID 10975605, 10991840, 11455026)
- [CYP2C9 protein results in increased hydroxylation of Diclofenac] which results in increased chemical synthesis of 4'-hydroxydiclofenac (PMID 35748891)
- CYP2C9 protein results in increased metabolism of Diclofenac (PMID 12401345, 12464242, 12569440)
- [CYP2C9 protein results in increased metabolism of Diclofenac] which results in increased abundance of 4'-hydroxydiclofenac (PMID 24104198)
- [CYP2C9 protein results in increased metabolism of Diclofenac] which results in increased chemical synthesis of 4'-hydroxydiclofenac (PMID 25084468, 35366062)
- CYP2C9 protein results in increased oxidation of Diclofenac (PMID 17478480)
- [CYP3A4 protein co-treated with CYP2C9 protein co-treated with UGT2B7 protein] results in increased susceptibility to Diclofenac (PMID 28762043)
- [CYP3A4 protein co-treated with CYP2C9 protein] results in increased susceptibility to Diclofenac (PMID 28762043)
- Fluconazole inhibits the reaction [CYP2C9 protein affects the metabolism of Diclofenac] (PMID 16081671)
- [Fluconazole results in decreased activity of CYP2C9 protein] which results in decreased metabolism of Diclofenac (PMID 26599973)
- Fluvastatin inhibits the reaction [CYP2C9 protein affects the metabolism of Diclofenac] (PMID 16081671)
- Ibuprofen inhibits the reaction [CYP2C9 protein affects the metabolism of Diclofenac] (PMID 16081671)
- Ketoconazole inhibits the reaction [CYP2C9 protein affects the metabolism of Diclofenac] (PMID 16081671)
- Lansoprazole inhibits the reaction [CYP2C9 protein results in increased hydroxylation of Diclofenac] (PMID 15258107)
- methysticin inhibits the reaction [CYP2C9 protein results in increased hydroxylation of Diclofenac] (PMID 35583123)
- Miconazole inhibits the reaction [CYP2C9 protein affects the metabolism of Diclofenac] (PMID 16081671)
- Omeprazole inhibits the reaction [CYP2C9 protein results in increased hydroxylation of Diclofenac] (PMID 15258107)
- Pantoprazole inhibits the reaction [CYP2C9 protein results in increased hydroxylation of Diclofenac] (PMID 15258107)
- perfluorooctane sulfonic acid inhibits the reaction [CYP2C9 protein results in increased hydroxylation of Diclofenac] (PMID 21964418)
- Piroxicam inhibits the reaction [CYP2C9 protein affects the metabolism of Diclofenac] (PMID 16081671)
- Quinine inhibits the reaction [CYP2C9 protein affects the metabolism of Diclofenac] (PMID 16081671)
- rabeprazole-thioether inhibits the reaction [CYP2C9 protein results in increased hydroxylation of Diclofenac] (PMID 15258107)
- Sertraline inhibits the reaction [CYP2C9 protein affects the metabolism of Diclofenac] (PMID 16081671)
- sitaxsentan inhibits the reaction [CYP2C9 protein results in increased metabolism of Diclofenac] (PMID 23721565)
- Sulfaphenazole inhibits the reaction [CYP2C9 protein affects the metabolism of Diclofenac] (PMID 16081671)
- Sulfaphenazole inhibits the reaction [CYP2C9 protein results in increased metabolism of Diclofenac] (PMID 12569440, 28119166)
- [Sulfaphenazole results in decreased activity of CYP2C9 protein] which results in decreased metabolism of Diclofenac (PMID 22447115, 26599973)
- Sulfinpyrazone inhibits the reaction [CYP2C9 protein affects the metabolism of Diclofenac] (PMID 16081671)
- Ticrynafen inhibits the reaction [CYP2C9 protein results in increased metabolism of Diclofenac] (PMID 16049126)
- [Ticrynafen results in decreased activity of CYP2C9 protein] which affects the metabolism of Diclofenac (PMID 31854189)
- [[Ticrynafen results in decreased activity of CYP2C9 protein] which affects the metabolism of Diclofenac] which affects the abundance of 4'-hydroxydiclofenac (PMID 31854189)
- Tolbutamide inhibits the reaction [CYP2C9 protein affects the metabolism of Diclofenac] (PMID 16081671)
- [Tryptamines analog results in decreased activity of CYP2C9 protein] which results in decreased metabolism of Diclofenac (PMID 26599973)
- Warfarin inhibits the reaction [CYP2C9 protein affects the metabolism of Diclofenac] (PMID 16081671)
- zafirlukast inhibits the reaction [CYP2C9 protein affects the metabolism of Diclofenac] (PMID 16081671)
- [CYP2D6 protein co-treated with GSTP1 protein co-treated with Glutathione] results in increased hydroxylation of Diclofenac (PMID 24246759)
- [[CYP2D6 protein co-treated with GSTP1 protein co-treated with Glutathione] results in increased hydroxylation of Diclofenac] which results in increased abundance of 4'-hydroxydiclofenac (PMID 24246759)
- [CYP3A4 protein co-treated with GSTP1 protein co-treated with Glutathione] results in increased abundance of Diclofenac (PMID 24246759)
- [CYP3A4 protein co-treated with GSTP1 protein co-treated with Glutathione] results in increased hydroxylation of Diclofenac (PMID 24246759)
- [[CYP3A4 protein co-treated with GSTP1 protein co-treated with Glutathione] results in increased hydroxylation of Diclofenac] which results in increased abundance of 5-hydroxydiclofenac (PMID 24246759)
- CYP3A4 protein results in increased metabolism of Diclofenac (PMID 24104198, 33259822)
- CYP3A4 protein results in increased susceptibility to Diclofenac (PMID 28762043)
- CYP46A1 protein results in increased hydroxylation of Diclofenac (PMID 14640697)
